Zfp64 (zinc finger protein 64)
Mus musculus, TRRUST v2

Content: regulatory links found by sentence-based text mining and checked by hand

Activated targets (2):
- Hes1 (hes family bHLH transcription factor 1): PMID 18430783
- Hey1 (hairy/enhancer-of-split related with YRPW motif 1): PMID 18430783
